MIR301B: innate immunity interactions
Curated in InnateDB. Organism: Homo sapiens.

- EGR1 interacts with MIR301B (physical association; MIR301B dna). chromatin immunoprecipitation assay, lymphocyte, chronic myeloid leukemia cell line, PMID 20811575